Pathway figure: DHPA Protects SH-SY5Y Cells from Oxidative Stress-Induced Apoptosis via Mitochondria Apoptosis and the Keap1/Nrf2/HO-1 Signaling Pathway
Paper: DHPA Protects SH-SY5Y Cells from Oxidative Stress-Induced Apoptosis via Mitochondria Apoptosis and the Keap1/Nrf2/HO-1 Signaling Pathway. Yunhui Cai, et al. Antioxidants (Basel). 2022 Sep;11(9):1794. PMC9495558, F9

Caption: Schematic diagram of the mechanisms of DHPA protecting SH-SY5Y cells from apoptosis induced by Aβ(1–42)/Cu2+/AA.
